# triphosphoribosyl-dephospho-CoA synthase (Probable 2-(5''-triphosphoribosyl)-3'-dephosphocoenzyme-A synthase, mdcB, UniProt A6UY04)

Organism: Pseudomonas paraeruginosa PA7
EC: 2.4.2.52

## Function
Involved in the formation of 2-(5''-phosphoribosyl)-3'-dephosphocoenzyme-A, the prosthetic group of the acyl-carrier protein of the malonate decarboxylase.